Organism: Homo sapiens

Transport
Uridine diphosphategalactose: Cytosol => Golgi Apparatus; Uridine 5'-monophosphate: Cytosol <= Golgi Apparatus; transporter in Golgi Apparatus Membrane

Enzyme or complex: UDP-galactose translocator (B4GALT1, UniProt P78381)